Organism: Homo sapiens
Category: Metabolite Pathway / Drug Action

Description:
Albendazole is a broad-spectrum benzimidazole anthelmintic used to treat parenchymal neurocysticercosis and other helminth infections. Albendazole causes degenerative alterations in the tegument and intestinal cells of the worm by diminishing its energy production, ultimately leading to immobilization and death of the parasite. It works by binding to the colchicine-sensitive site of tubulin, thus inhibiting its polymerization or assembly into microtubules. As cytoplasmic microtubules are critical in promoting glucose uptake in larval and adult stages of the susceptible parasites, the glycogen stores of the parasites are depleted. Cellular glucose dissipates which results in decreased production and dissipation of adenosine triphosphate (ATP), which is the energy required for the survival of the helminth. Degenerative changes in the endoplasmic reticulum, the mitochondria of the germinal layer, and the subsequent release of lysosomes also result in decreased production of adenosine triphosphate (ATP),

Proteins:
Tubulin beta chain (TUBB, P07437); Solute carrier family 2, facilitated glucose transporter member 2 (SLC2A2, P11168)

Compounds and other labels in the diagram:
Adenosine triphosphate; Albendazole; D-Glucose; Glucose; Magnesium

References:
PMID 9783325, PMID 7335116, PMID 11980387, PMID 17350811, PMID 11110097, PMID 11343808, PMID 8228321, PMID 29126136

Pathway: Albendazole Action Pathway (SMP0125847, PW127418)